Protein: CDK5R2 (cyclin dependent kinase 5 regulatory subunit 2)
Species: Homo sapiens
Database: PhosphoSitePlus regulatory sites
Protein type: Protein kinase, regulatory subunit
UniProt: Q13319

Modified sites with a known effect (2):
- S8 phosphorylation: MGTVLSLsPASSAKG | function: intracellular localization | note: CDK5R2 S8 in its unphosphorylated form accumulates at the perinuclear region and T84 plays a role in the nuclear localization of CDK5R2. | PMID 22467861
- T84 phosphorylation: KKGSKKVtPKPASTG | function: intracellular localization | note: CDK5R2 S8 in its unphosphorylated form accumulates at the perinuclear region and T84 plays a role in the nuclear localization of CDK5R2. | PMID 22467861
